rhogb (ZFIN:ZDB-GENE-030131-8877)
Organism: Danio rerio
Type: Gene Ontology causal activity model

Annotated activities:
- rhogb acts causally upstream of or within response to bacterium [direct assay: PMID 15894457]